chitin synthase

Organism: Saccharomyces cerevisiae S288C

Subunits
chitin synthase (CHS3, CAL1, CSD2, , UniProt P29465), EC 2.4.1.16. Appears to be responsible for the synthesis of the majority of the chitin found in the cell wall periphery. It is involved in the synthesis of the chitin ring that forms in the cell wall just before bud emergence. This ring remains at the base of the bud as the bud grows and ultimately forms part of the bud scar marking the division site on the mother cell. Also catalyzes the synthesis of chitin laid down during mating and spore cell-wall synthesis.
chitin synthase 2 (CHS2, UniProt P14180), EC 2.4.1.16. Essential for septum formation and cell division. CHS2 is required for maintaining normal cell morphology.
chitin synthase 1 (CHS1, UniProt P08004), EC 2.4.1.16. Septum formation and repair, especially under certain adverse conditions.

Reactions catalysed
Uridine diphosphate-N-acetylglucosamine + Chitin => UDP + Chitin